Molecular pathogenesis in modulating NIS expression and activity in RAIR-DTC
High risk factors, molecular features and clinical management for radioactive iodine-refractory differentiated thyroid carcinoma. Tengyun Ma, et al. Front Oncol. 2025;15(NA). PMC12414930, F2

Schematic diagram of molecular pathogenesis in modulating NIS expression and activity in RAIR-DTC. Aberrant activation of signaling pathway derived by gene mutation (RAS/BRAF) is responsible for regulating NIS expression. NIS membrane targeting and glycosylation modulate NIS activity. ARF4, ADP-ribosylation factor 4; AICAR, AMPK agonist 5-aminoimidazole-4-carboxamide-ribonucleoside; DNMT1, DNA methyltransferase1; ERAD, Endoplasmic-reticulum-associated protein degradation; EZR, EZRIN; VCP, Valosin-containing protein. The image was created with BioRender.com

Possible Homo sapiens genes, matched automatically to the figure's text: TNF, PIK3CA, SMAD3, SMAD2, MTOR, NOX4, DNMT1, ARF4, SRC, VAV2, VCP
